Organism: Streptococcaceae
Source: RegPrecise 3
Regulator type: Transcription factor
Regulation mode: activator (repressor)
Genomes: Lactococcus lactis subsp. cremoris SK11 (4 genes); Lactococcus lactis subsp. lactis Il1403 (3 genes)
Most common sites: TTATTGACAGAAATCAATTT, TAATTGATACAAATCAATTT, TTCTTGATGGCTATCAATTT, TTCTTGATGTAAATCAATGT

Regulated gene orthologs, most conserved first:
- cadA (Lead, cadmium, zinc and mercury transporting ATPase (EC:3.6.3.-)): 2 of 2 genomes (LACR_1042, L63697)
- copZ (Copper chaperone): 2 of 2 genomes (LACR_1043, L134080)
- flpA (Heavy metal resistance transcriptional regulator FlpA, Crp family): 2 of 2 genomes (LACR_1045, L0239)
- dps (Non-specific DNA-binding protein Dps / Iron-binding ferritin-like antioxidant protein / Ferroxidase (EC 1.16.3.1)): 1 of 2 genomes (LACR_1044)

Regulog: FlpA - Streptococcaceae
Biological process: Heavy metal resistance
Effector: Oxygen
Regulator family: CRP
